Organism: Aspergillus aculeatus

Member: Beta-glucosidase 1, UniProt P48825, EC 3.2.1.21
  Hydrolysis of terminal, non-reducing beta-D-glucosyl residues with release of beta-D-glucose.

Pathway: cellulose degradation (glycan metabolism) in Aspergillus aculeatus.
